A compound

Properties
Formula: C7H13Cl2NO2. HCl
Exact mass: 249.009
Mol weight: 250.5506

This compound is N,N-Bis(2-chloroethyl)-DL-alanine hydrochloride.
KEGG compound C15311

Cross-references
CAS: 3374-04-7
PubChem: 17396308
ChEBI: 79813
NIKKAJI: J2.794.861H
